Emerging roles of Jab1/CSN5 in DNA damage response, DNA repair, and cancer
Emerging roles of Jab1/CSN5 in DNA damage response, DNA repair, and cancer. Yunbao Pan, et al. Cancer Biol Ther. 2014 Mar 1;15(3):256-262. PMC3974825, F1

Figure 1. A schematic of the Jab1/CSN5 signaling pathway involved in cancer. Jab1/CSN5 regulates DNA damage and repairs proteins such as p53 and Rad51, leading to DNA damage repair. Overexpression of Jab1/CSN5 in cancer contributes to tumorigenesis and radio- and chemo-resistance.

Text mining of the figure suggests these Homo sapiens genes: ATM, ATR, RAD51
